EC 4.2.1.156: L-talarate dehydratase

Other names: L-talarate hydro-lyase
Class: Lyases (EC 4.-.-.-) > Carbon-oxygen lyases (EC 4.2.-.-) > Hydro-lyases (EC 4.2.1.-)
Reaction catalysed:
- L-altrarate = 5-dehydro-4-deoxy-D-glucarate + H2O
Rhea reactions: L-altrarate = 5-dehydro-4-deoxy-D-glucarate + H2O (RHEA:44028)
Comments:
- The enzyme, isolated from the bacteria Salmonella typhimurium and Polaromonas sp. JS666, also has activity with galactarate (cf. EC 4.2.1.42).
Cofactors recorded on its proteins: Mg(2+) (1)

Swiss-Prot proteins (1 in 1 organisms):
- Salmonella typhimurium (strain LT2 / SGSC1412 / ATCC 700720): STM3697 (Q8ZL58)
